Fungus-induced changes in expression of the wheat jasmonate biosynthesis pathway
Transcriptome and Metabolite Profiling of the Infection Cycle of Zymoseptoria tritici on Wheat Reveals a Biphasic Interaction with Plant Immunity Involving Differential Pathogen Chromosomal Contributions and a Variation on the Hemibiotrophic Lifestyle Definition. Jason J. Rudd, et al. Plant Physiol. 2015 Mar;167(3):1158-1185. PMC4348787, F7

Fungus-induced changes in expression of the wheat jasmonate biosynthesis pathway. A, Schematic pathway of biosynthesis in plants. B, Relative expression changes of pathway components in wheat leaves from 1 to 14 with Z. tritici. Green shading indicates significant down-regulation (adjusted P < 0.05), while red shading indicates up-regulation (adjusted P < 0.05). DAD1, DEFECTIVE IN ANTHER DEHISCENCE1; LOX, lipoxygenase; 13-HPOT, 13(S)-hydroperoxylinolenic acid; AOS, allene oxide synthase; 12,13-EOT, 12,13(S)-epoxylinolenic acid; AOC, allene oxide cyclase; OPDA, 12-oxo-cis-10,15-phytodienoic acid; OPR3, 12-oxophytodienoate reductase; OPC:8, 3-oxo-2-(cis-2′-pentenyl)-cyclopentane-1-octanoic acid; OPCL, 3-oxo-2-(cis-2′-pentenyl)-cyclopentane-1-octanoic acid CoA Ligase; ACX, acyl-CoA oxidase; MFP, multifunctional protein; KAT, 3-ketoacyl-CoA thiolase; CTS, COMATOSE; ACH, acyl-thioesterase.

Automatic matches of the figure's words to Homo sapiens gene names (unchecked): LOX, DAD1, SI
